D-sedoheptulose-7-phosphate isomerase
EC 5.3.1.28
Class: Isomerases > Intramolecular oxidoreductases > Interconverting aldoses and ketoses, and related compounds
Systematic name: D-glycero-D-manno-heptose 7-phosphate aldose-ketose-isomerase
Also called: sedoheptulose-7-phosphate isomerase; phosphoheptose isomerase; gmhA (gene name); lpcA (gene name)

Reaction:
D-sedoheptulose 7-phosphate = D-glycero-D-manno-heptose 7-phosphate

Reactions in KEGG:
Sedoheptulose 7-phosphate <=> D-glycero-beta-D-manno-Heptose 7-phosphate (R05645)
Sedoheptulose 7-phosphate <=> D-glycero-D-manno-Heptose 7-phosphate (R09768)
Sedoheptulose 7-phosphate <=> D-glycero-alpha-D-manno-Heptose 7-phosphate (R09769)

Substrates:
D-sedoheptulose 7-phosphate

Products:
D-glycero-D-manno-heptose 7-phosphate

Pathways:
O-Antigen nucleotide sugar biosynthesis (map00541)
Metabolic pathways (map01100)

Comment:
In Gram-negative bacteria the enzyme is involved in biosynthesis of ADP-L-glycero-beta-D-manno-heptose, which is utilized for assembly of the lipopolysaccharide inner core. In Gram-positive bacteria the enzyme is involved in biosynthesis of GDP-D-glycero-alpha-D-manno-heptose, which is required for assembly of S-layer glycoprotein.

Orthologs:
D-sedoheptulose 7-phosphate isomerase (gmhA, lpcA, K03271): E. coli gmhA

History:
EC 5.3.1.28 created 2010

References:
Kneidinger B et al. Biosynthesis pathway of ADP-L-glycero-beta-D-manno-heptose in Escherichia coli. J Bacteriol 184:363-9 (2002) PMID:11751812
Kneidinger B et al. Biosynthesis of nucleotide-activated D-glycero-D-manno-heptose. J Biol Chem 276:20935-44 (2001) PMID:11279237
Valvano MA et al. Novel pathways for biosynthesis of nucleotide-activated glycero-manno-heptose precursors of bacterial glycoproteins and cell surface polysaccharides. Microbiology 148:1979-89 (2002) PMID:12101286
Kim MS and Shin DH. A preliminary X-ray study of sedoheptulose-7-phosphate isomerase from Burkholderia pseudomallei. Acta Crystallogr Sect F Struct Biol Cryst Commun 65:1110-2 (2009) PMID:19923728
Taylor PL et al. Structure and function of sedoheptulose-7-phosphate isomerase, a critical enzyme  for lipopolysaccharide biosynthesis and a target for antibiotic adjuvants. J Biol Chem 283:2835-45 (2008) PMID:18056714
